Caption: A biosynthetic pathway model of the pigment components in 10 adzuki bean seed coat colors
Paper: Analyses on the pigment composition of different seed coat colors in adzuki bean. Pu Zhao, et al. Food Sci Nutr. 2022 Aug;10(8):2611-2619. PMC9361439, F4
Pathway figure: Analyses on the pigment composition of different seed coat colors in adzuki bean
